A logical model (Homo sapiens)


Species
- Complex 1_complex: symbol csa20; levels 0-1; GO:0045271
- mtDNA encoded OXPHOS units_complex_mitochondrial matrix: symbol csa60; levels 0-1
- OXPHOS factors_complex: symbol csa44; levels 0-1
- complex 2_complex_mitochondrial matrix: symbol csa24; levels 0-1; GO:0045273
- complex 3_complex: symbol csa34; levels 0-1; GO:0045275
- complex 2_complex_mitochondrial matrix: symbol csa84; levels 0-1; GO:0045273
- ATP Synthase_complex: symbol csa47; levels 0-1; GO:0005753
- mtDNA encoded OXPHOS units_complex_mitochondrial matrix: symbol csa98; levels 0-1; fixed
- complex 4_complex: symbol csa35; levels 0-1; GO:0045277
- paraquat dication_complex: symbol csa50; levels 0-1
- MT tRNAs_complex: symbol csa55; levels 0-1
- Mt-dNTP pool_complex: symbol csa52; levels 0-1; fixed
- Mt-tRNA synthetase_complex: symbol csa53; levels 0-1; fixed
- Mt translation_complex: symbol csa58; levels 0-1; fixed
- Mt-DNA repair_complex: symbol csa54; levels 0-1; fixed
- Mt replication_complex: symbol csa57; levels 0-1; fixed; GO:0006264
- Nsp8-affected Mt ribosomal proteins_complex: symbol csa90; levels 0-1
- MT transcription_complex: symbol csa56; levels 0-1; fixed
- mtDNA encoded OXPHOS units_complex_mitochondrial matrix: symbol csa103; levels 0-1; fixed
- Mt ribosomal proteins_complex: symbol csa51; levels 0-1; fixed
- TOM complex_complex: symbol csa92; levels 0-1; fixed; GO:0005742
- TIM22 complex_complex: symbol csa93; levels 0-1; GO:0042721
- TIM23 complex_complex: symbol csa94; levels 0-1; fixed; GO:0005744
- TIM9-TIM10 complex_complex: symbol csa95; levels 0-1; GO:0042719
- PRDX_complex: symbol csa97; levels 0-1; fixed
- NADH_simple_molecule: symbol sa2; levels 0-1; fixed; CHEBI:16908
- NAD+_simple_molecule: symbol sa3; levels 0-1; CHEBI:15846
- Q_simple_molecule_mitochondrial matrix: symbol sa6; levels 0-1; CHEBI:16389
- Cyt C_mitochondrial matrix: symbol sa13; levels 0-1; fixed; UniProt P99999 CYCS
- H+_ion_Intermembrane space: symbol sa18; levels 0-1; CHEBI:29235
- H+_ion_mitochondrial matrix: symbol sa19; levels 0-1; fixed; CHEBI:29235
- H+_ion_Intermembrane space: symbol sa20; levels 0-1; CHEBI:29235
- O^_2-_endsuper__simple_molecule: symbol sa23; levels 0-1; CHEBI:29356
- O_2__simple_molecule_mitochondrial matrix: symbol sa24; levels 0-1; fixed; CHEBI:15379
- ADP_simple_molecule: symbol sa30; levels 0-1; fixed; CHEBI:16761
- Pi_simple_molecule: symbol sa32; levels 0-1; fixed; CHEBI:18367
- ATP_simple_molecule: symbol sa33; levels 0-1; CHEBI:15422
- SIRT3_mitochondrial matrix: symbol sa205; levels 0-1; fixed; UniProt Q9NTG7 SIRT3
- Q_simple_molecule_mitochondrial matrix: symbol sa219; levels 0-1; fixed; CHEBI:16389
- QH_2__simple_molecule_mitochondrial matrix: symbol sa220; levels 0-1; CHEBI:17976
- Cyt C_mitochondrial matrix: symbol sa253; levels 0-1; UniProt P99999 CYCS
- QH_2__simple_molecule_mitochondrial matrix: symbol sa255; levels 0-1; fixed; CHEBI:17976
- H+_ion_mitochondrial matrix: symbol sa335; levels 0-1; CHEBI:29235
- superoxide_simple_molecule_mitochondrial matrix: symbol sa354; levels 0-1; CHEBI:1842
- H_2_O_2__simple_molecule: symbol sa355; levels 0-1; CHEBI:16240
- H_2_O_simple_molecule_mitochondrial matrix: symbol sa356; levels 0-1; CHEBI:15377
- SOD2: symbol sa358; levels 0-1; UniProt P04179 SOD2
- SIRT3_mitochondrial matrix: symbol sa359; levels 0-1; fixed; UniProt Q9NTG7 SIRT3
- superoxide_simple_molecule_mitochondrial matrix: symbol sa360; levels 0-1; CHEBI:1842
- O_2__simple_molecule_mitochondrial matrix: symbol sa361; levels 0-1; fixed; CHEBI:15379
- ROS_simple_molecule: symbol sa362; levels 0-1
- HO_simple_molecule: symbol sa363; levels 0-1
- hydroxide_simple_molecule: symbol sa364; levels 0-1; CHEBI:16234
- Fe2+_ion_mitochondrial matrix: symbol sa365; levels 0-1; fixed; CHEBI:29033
- Fe3+_ion_mitochondrial matrix: symbol sa366; levels 0-1; CHEBI:29034
- Fe2+_ion_mitochondrial matrix: symbol sa367; levels 0-1; fixed; CHEBI:29033
- Fe3+_ion_mitochondrial matrix: symbol sa368; levels 0-1; CHEBI:29034
- H_2_O_simple_molecule_mitochondrial matrix: symbol sa369; levels 0-1; CHEBI:15377
- H+_ion_mitochondrial matrix: symbol sa370; levels 0-1; CHEBI:29235
- H+_ion_mitochondrial matrix: symbol sa371; levels 0-1; fixed; CHEBI:29235
- SOD1: symbol sa372; levels 0-1; fixed; UniProt P00441 SOD1
- H+_ion_mitochondrial matrix: symbol sa373; levels 0-1; fixed; CHEBI:29235
- O_2__simple_molecule_mitochondrial matrix: symbol sa374; levels 0-1; CHEBI:15379
- Fe3+_ion_mitochondrial matrix: symbol sa376; levels 0-1; fixed; CHEBI:29034
- GPX1: symbol sa378; levels 0-1; fixed; UniProt P07203 GPX1
- GPX4: symbol sa379; levels 0-1; fixed; UniProt P36969 GPX4
- glutathione disulfide_simple_molecule: symbol sa380; levels 0-1; CHEBI:58297
- glutathione_simple_molecule: symbol sa381; levels 0-1; CHEBI:16856
- NADPH_simple_molecule_mitochondrial matrix: symbol sa382; levels 0-1; fixed; CHEBI:16474
- NADP(+)_simple_molecule_mitochondrial matrix: symbol sa383; levels 0-1; CHEBI:18009
- GSR: symbol sa384; levels 0-1; fixed; UniProt P00390 GSR
- CAT: symbol sa385; levels 0-1; fixed; UniProt P04040 CAT
- TXN2_mitochondrial matrix: symbol sa391; levels 0-1; UniProt Q99757 TXN2
- TXN2_mitochondrial matrix: symbol sa392; levels 0-1; UniProt Q99757 TXN2
- TXNRD2: symbol sa393; levels 0-1; fixed; UniProt Q9NNW7 TXNRD2
- NADP(+)_simple_molecule_mitochondrial matrix: symbol sa394; levels 0-1; CHEBI:18009
- NADPH_simple_molecule_mitochondrial matrix: symbol sa395; levels 0-1; fixed; CHEBI:16474
- paraquat_simple_molecule: symbol sa397; levels 0-1; CHEBI:34905
- mt mRNA_rna: symbol sa459; levels 0-1; CHEBI:33699
- TFAM: symbol sa460; levels 0-1; fixed; UniProt Q00059 TFAM
- mt DNA damage_phenotype: symbol sa461; levels 0-1; fixed
- mt DNA replication_phenotype: symbol sa463; levels 0-1
- Nsp8: symbol sa494; levels 0-1; fixed
- Orf9c: symbol sa498; levels 0-1; fixed
- Nsp7: symbol sa499; levels 0-1; fixed
- TCA_phenotype: symbol sa500; levels 0-1; fixed
- H+_ion_Intermembrane space: symbol sa644; levels 0-1; CHEBI:29235
- H+_ion_mitochondrial matrix: symbol sa649; levels 0-1; CHEBI:29235
- mt DNA_gene: symbol sa652; levels 0-1; GO:0000262
- damaged mt DNA_gene: symbol sa653; levels 0-1
- NDUFB9: symbol sa661; levels 0-1
- NDUFA1: symbol sa665; levels 0-1
- ECSIT: symbol sa667; levels 0-1
- ACAD9: symbol sa668; levels 0-1
- NDUFAF7: symbol sa669; levels 0-1
- precursor protein N-terminus binding: symbol sa690; levels 0-1; GO:0047485
- ORF9b: symbol sa691; levels 0-1; fixed
- TRMT1: symbol sa692; levels 0-1; fixed
- NSP4: symbol sa695; levels 0-1; fixed
- TIMM29: symbol sa700; levels 0-1; fixed
- ATP5MG: symbol sa710; levels 0-1; fixed
- Nsp6: symbol sa713; levels 0-1; fixed
- H+_ion_mitochondrial matrix: symbol sa377; levels 0-1; CHEBI:29235
- Fe2+_ion_mitochondrial matrix: symbol sa375; levels 0-1; CHEBI:29033

Logical rules
- Complex 1_complex: level 1 if sa665 = 1 and sa661 = 1 and csa98 = 1 and csa44 = 1 or sa2 = 1 and csa20 = 1; otherwise 0
   inputs: NDUFA1 (activates), NDUFB9 (activates), mtDNA encoded OXPHOS units_complex_mitochondrial matrix (csa98) (activates), OXPHOS factors_complex (activates), NADH_simple_molecule (activates), Complex 1_complex (activates)
   PMID 23149385, PMID 30030361, PMID 19355884
- mtDNA encoded OXPHOS units_complex_mitochondrial matrix (csa60): level 1 if (csa58 = 1 or csa51 = 1 or csa90 = 1) and sa459 = 1; otherwise 0
   inputs: mt mRNA_rna (activates), Mt translation_complex (activates), Mt ribosomal proteins_complex (activates), Nsp8-affected Mt ribosomal proteins_complex (activates)
   PMID 23149385
- OXPHOS factors_complex: level 1 if sa668 = 1 and sa667 = 1 and sa669 = 1; otherwise 0
   inputs: ACAD9 (activates), ECSIT (activates), NDUFAF7 (activates)
   PMID 30030361, PMID 23149385
- complex 2_complex_mitochondrial matrix (csa24): level 1 if sa205 = 1 or csa44 = 1 or csa84 = 1 and sa219 = 1 and csa20 = 1; otherwise 0
   inputs: SIRT3_mitochondrial matrix (sa205) (activates), OXPHOS factors_complex (activates), complex 2_complex_mitochondrial matrix (csa84) (activates), Q_simple_molecule_mitochondrial matrix (sa219) (activates), Complex 1_complex (activates)
   PMID 25991374
- complex 3_complex: level 1 if csa103 = 1 and csa44 = 1 or csa20 = 1 and sa219 = 1; otherwise 0
   inputs: mtDNA encoded OXPHOS units_complex_mitochondrial matrix (csa103) (activates), OXPHOS factors_complex (activates), Complex 1_complex (activates), Q_simple_molecule_mitochondrial matrix (sa219) (activates)
   PMID 23149385, PMID 30030361
- complex 2_complex_mitochondrial matrix (csa84): level 1 if csa24 = 1 and sa500 = 1; otherwise 0
   inputs: complex 2_complex_mitochondrial matrix (csa24) (activates), TCA_phenotype (activates)
   PMID 31082116
- ATP Synthase_complex: level 1 if sa20 = 1 or sa644 = 1 or sa18 = 1 or sa710 = 1 and sa713 = 0; otherwise 0
   inputs: H+_ion_Intermembrane space (sa20) (activates), H+_ion_Intermembrane space (sa644) (activates), H+_ion_Intermembrane space (sa18) (activates), ATP5MG (activates), Nsp6 (inhibits)
- complex 4_complex: level 1 if csa103 = 1 and csa44 = 1 or csa34 = 1 and sa253 = 1; otherwise 0
   inputs: mtDNA encoded OXPHOS units_complex_mitochondrial matrix (csa103) (activates), OXPHOS factors_complex (activates), complex 3_complex (activates), Cyt C_mitochondrial matrix (sa253) (activates)
   PMID 30030361, PMID 23149385
- paraquat dication_complex: level 1 if sa397 = 1 and sa361 = 1; otherwise 0
   inputs: paraquat_simple_molecule (activates), O_2__simple_molecule_mitochondrial matrix (sa361) (activates)
   PMID 26336579
- MT tRNAs_complex: level 1 if (csa53 = 1 or sa692 = 1) and sa652 = 1; otherwise 0
   inputs: mt DNA_gene (activates), Mt-tRNA synthetase_complex (activates), TRMT1 (activates)
   PMID 23149385
- Nsp8-affected Mt ribosomal proteins_complex: level 1 if sa494 = 0; otherwise 0
   inputs: Nsp8 (inhibits)
- TIM22 complex_complex: level 1 if sa700 = 1 and sa695 = 0; otherwise 0
   inputs: TIMM29 (activates), NSP4 (inhibits)
- TIM9-TIM10 complex_complex: level 1 if sa695 = 0; otherwise 0
   inputs: NSP4 (inhibits)
- NAD+_simple_molecule: level 1 if sa2 = 1 and csa20 = 1; otherwise 0
   inputs: NADH_simple_molecule (activates), Complex 1_complex (activates)
   PMID 19355884
- Q_simple_molecule_mitochondrial matrix (sa6): level 1 if sa24 = 1 and sa13 = 1 and sa19 = 1 and sa255 = 1 and csa34 = 1; otherwise 0
   inputs: O_2__simple_molecule_mitochondrial matrix (sa24) (activates), Cyt C_mitochondrial matrix (sa13) (activates), H+_ion_mitochondrial matrix (sa19) (activates), QH_2__simple_molecule_mitochondrial matrix (sa255) (activates), complex 3_complex (activates)
   PMID 25991374
- H+_ion_Intermembrane space (sa18): level 1 if csa20 = 1; otherwise 0
   inputs: Complex 1_complex (activates)
   PMID 29464561
- H+_ion_Intermembrane space (sa20): level 1 if sa24 = 1 and sa13 = 1 and sa19 = 1 and sa255 = 1 and csa34 = 1; otherwise 0
   inputs: O_2__simple_molecule_mitochondrial matrix (sa24) (activates), Cyt C_mitochondrial matrix (sa13) (activates), H+_ion_mitochondrial matrix (sa19) (activates), QH_2__simple_molecule_mitochondrial matrix (sa255) (activates), complex 3_complex (activates)
   PMID 25991374
- O^_2-_endsuper__simple_molecule: level 1 if sa24 = 1 and sa13 = 1 and sa19 = 1 and sa255 = 1 and csa34 = 1; otherwise 0
   inputs: O_2__simple_molecule_mitochondrial matrix (sa24) (activates), Cyt C_mitochondrial matrix (sa13) (activates), H+_ion_mitochondrial matrix (sa19) (activates), QH_2__simple_molecule_mitochondrial matrix (sa255) (activates), complex 3_complex (activates)
   PMID 25991374
- ATP_simple_molecule: level 1 if (csa47 = 1 or sa335 = 1) and sa30 = 1 and sa32 = 1; otherwise 0
   inputs: ADP_simple_molecule (activates), Pi_simple_molecule (activates), ATP Synthase_complex (activates), H+_ion_mitochondrial matrix (sa335) (activates)
   PMID 25991374
- QH_2__simple_molecule_mitochondrial matrix (sa220): level 1 if csa84 = 1 and sa219 = 1 and csa20 = 1; otherwise 0
   inputs: complex 2_complex_mitochondrial matrix (csa84) (activates), Q_simple_molecule_mitochondrial matrix (sa219) (activates), Complex 1_complex (activates)
   PMID 25991374
- Cyt C_mitochondrial matrix (sa253): level 1 if sa24 = 1 and sa13 = 1 and sa19 = 1 and sa255 = 1 and csa34 = 1; otherwise 0
   inputs: O_2__simple_molecule_mitochondrial matrix (sa24) (activates), Cyt C_mitochondrial matrix (sa13) (activates), H+_ion_mitochondrial matrix (sa19) (activates), QH_2__simple_molecule_mitochondrial matrix (sa255) (activates), complex 3_complex (activates)
   PMID 25991374
- H+_ion_mitochondrial matrix (sa335): level 1 if csa47 = 1; otherwise 0
   inputs: ATP Synthase_complex (activates)
- superoxide_simple_molecule_mitochondrial matrix (sa354): level 1 if sa355 = 1 and sa364 = 1 or sa374 = 1; otherwise 0
   inputs: H_2_O_2__simple_molecule (activates), hydroxide_simple_molecule (activates), O_2__simple_molecule_mitochondrial matrix (sa374) (activates)
   PMID 26071769, PMID 26071769
- H_2_O_2__simple_molecule: level 1 if sa354 = 1 and sa373 = 1 and sa372 = 1 or sa360 = 1 and sa371 = 1 and sa358 = 1; otherwise 0
   inputs: superoxide_simple_molecule_mitochondrial matrix (sa354) (activates), H+_ion_mitochondrial matrix (sa373) (activates), SOD1 (activates), superoxide_simple_molecule_mitochondrial matrix (sa360) (activates), H+_ion_mitochondrial matrix (sa371) (activates), SOD2 (activates)
   PMID 26071769, PMID 26071769
- H_2_O_simple_molecule_mitochondrial matrix (sa356): level 1 if sa355 = 1 and sa392 = 1 and csa97 = 1 or (sa379 = 1 or sa378 = 1) and sa355 = 1 and sa381 = 1 or sa355 = 1 and sa385 = 1; otherwise 0
   inputs: H_2_O_2__simple_molecule (activates), TXN2_mitochondrial matrix (sa392) (activates), PRDX_complex (activates), glutathione_simple_molecule (activates), GPX4 (activates), GPX1 (activates), CAT (activates)
   PMID 26071769, PMID 26071769, PMID 29464561
- SOD2: level 1 if sa359 = 1; otherwise 0
   inputs: SIRT3_mitochondrial matrix (sa359) (activates)
   PMID 26071769
- superoxide_simple_molecule_mitochondrial matrix (sa360): level 1 if sa361 = 1 or sa397 = 1 and sa361 = 1; otherwise 0
   inputs: O_2__simple_molecule_mitochondrial matrix (sa361) (activates), paraquat_simple_molecule (activates)
   PMID 26071769, PMID 26336579
- ROS_simple_molecule: level 1 if sa360 = 1 or sa354 = 1 or sa364 = 1 or sa355 = 1; otherwise 0
   inputs: superoxide_simple_molecule_mitochondrial matrix (sa360) (activates), superoxide_simple_molecule_mitochondrial matrix (sa354) (activates), hydroxide_simple_molecule (activates), H_2_O_2__simple_molecule (activates)
   PMID 26071769, PMID 26071769, PMID 26071769, PMID 26071769
- HO_simple_molecule: level 1 if sa355 = 1 and sa365 = 1 or sa364 = 1 and sa367 = 1; otherwise 0
   inputs: H_2_O_2__simple_molecule (activates), Fe2+_ion_mitochondrial matrix (sa365) (activates), hydroxide_simple_molecule (activates), Fe2+_ion_mitochondrial matrix (sa367) (activates)
   PMID 26071769, PMID 26071769
- hydroxide_simple_molecule: level 1 if sa355 = 1 and sa365 = 1; otherwise 0
   inputs: H_2_O_2__simple_molecule (activates), Fe2+_ion_mitochondrial matrix (sa365) (activates)
   PMID 26071769
- Fe3+_ion_mitochondrial matrix (sa366): level 1 if sa355 = 1 and sa365 = 1; otherwise 0
   inputs: H_2_O_2__simple_molecule (activates), Fe2+_ion_mitochondrial matrix (sa365) (activates)
   PMID 26071769
- Fe3+_ion_mitochondrial matrix (sa368): level 1 if sa364 = 1 and sa367 = 1; otherwise 0
   inputs: hydroxide_simple_molecule (activates), Fe2+_ion_mitochondrial matrix (sa367) (activates)
   PMID 26071769
- H_2_O_simple_molecule_mitochondrial matrix (sa369): level 1 if sa355 = 1 and sa364 = 1; otherwise 0
   inputs: H_2_O_2__simple_molecule (activates), hydroxide_simple_molecule (activates)
   PMID 26071769
- H+_ion_mitochondrial matrix (sa370): level 1 if sa355 = 1 and sa364 = 1; otherwise 0
   inputs: H_2_O_2__simple_molecule (activates), hydroxide_simple_molecule (activates)
   PMID 26071769
- O_2__simple_molecule_mitochondrial matrix (sa374): level 1 if sa354 = 1 and sa376 = 1; otherwise 0
   inputs: superoxide_simple_molecule_mitochondrial matrix (sa354) (activates), Fe3+_ion_mitochondrial matrix (sa376) (activates)
   PMID 26071769
- glutathione disulfide_simple_molecule: level 1 if (sa379 = 1 or sa378 = 1) and sa355 = 1 and sa381 = 1; otherwise 0
   inputs: H_2_O_2__simple_molecule (activates), glutathione_simple_molecule (activates), GPX4 (activates), GPX1 (activates)
   PMID 26071769
- glutathione_simple_molecule: level 1 if sa380 = 1 and sa382 = 1 and sa384 = 1; otherwise 0
   inputs: glutathione disulfide_simple_molecule (activates), NADPH_simple_molecule_mitochondrial matrix (sa382) (activates), GSR (activates)
   PMID 26071769
- NADP(+)_simple_molecule_mitochondrial matrix (sa383): level 1 if sa380 = 1 and sa382 = 1 and sa384 = 1; otherwise 0
   inputs: glutathione disulfide_simple_molecule (activates), NADPH_simple_molecule_mitochondrial matrix (sa382) (activates), GSR (activates)
   PMID 26071769
- TXN2_mitochondrial matrix (sa391): level 1 if sa355 = 1 and sa392 = 1 and csa97 = 1; otherwise 0
   inputs: H_2_O_2__simple_molecule (activates), TXN2_mitochondrial matrix (sa392) (activates), PRDX_complex (activates)
   PMID 26071769
- TXN2_mitochondrial matrix (sa392): level 1 if sa391 = 1 and sa395 = 1 and sa393 = 1; otherwise 0
   inputs: TXN2_mitochondrial matrix (sa391) (activates), NADPH_simple_molecule_mitochondrial matrix (sa395) (activates), TXNRD2 (activates)
   PMID 12032145
- NADP(+)_simple_molecule_mitochondrial matrix (sa394): level 1 if sa391 = 1 and sa395 = 1 and sa393 = 1; otherwise 0
   inputs: TXN2_mitochondrial matrix (sa391) (activates), NADPH_simple_molecule_mitochondrial matrix (sa395) (activates), TXNRD2 (activates)
   PMID 12032145
- paraquat_simple_molecule: level 1 if (sa360 = 1 or csa20 = 1) and csa50 = 1; otherwise 0
   inputs: paraquat dication_complex (activates), superoxide_simple_molecule_mitochondrial matrix (sa360) (activates), Complex 1_complex (activates)
   PMID 26336579, PMID 18039652
- mt mRNA_rna: level 1 if (sa460 = 1 or csa56 = 1) and sa652 = 1 and sa653 = 0; otherwise 0
   inputs: mt DNA_gene (activates), TFAM (activates), MT transcription_complex (activates), damaged mt DNA_gene (inhibits)
   PMID 23149385
- mt DNA replication_phenotype: level 1 if sa460 = 1 or csa57 = 1 or csa52 = 1; otherwise 0
   inputs: TFAM (activates), Mt replication_complex (activates), Mt-dNTP pool_complex (activates)
   PMID 23149385, PMID 23149385, PMID 23149385
- H+_ion_Intermembrane space (sa644): level 1 if csa34 = 1; otherwise 0
   inputs: complex 3_complex (activates)
- H+_ion_mitochondrial matrix (sa649): level 1 if sa2 = 1 and csa20 = 1; otherwise 0
   inputs: NADH_simple_molecule (activates), Complex 1_complex (activates)
   PMID 19355884
- mt DNA_gene: level 1 if sa463 = 1 and sa461 = 0 or (sa460 = 1 or csa54 = 1 or csa52 = 1) and sa653 = 1; otherwise 0
   inputs: mt DNA damage_phenotype (inhibits), mt DNA replication_phenotype (activates), damaged mt DNA_gene (activates), TFAM (activates), Mt-DNA repair_complex (activates), Mt-dNTP pool_complex (activates)
   PMID 23149385, PMID 23149385
- damaged mt DNA_gene: level 1 if sa652 = 1 and sa461 = 1; otherwise 0
   inputs: mt DNA_gene (activates), mt DNA damage_phenotype (activates)
- NDUFB9: level 1 if sa498 = 0; otherwise 0
   inputs: Orf9c (inhibits)
- NDUFA1: level 1 if sa498 = 0; otherwise 0
   inputs: Orf9c (inhibits)
- ECSIT: level 1 if sa498 = 0; otherwise 0
   inputs: Orf9c (inhibits)
- ACAD9: level 1 if sa498 = 0; otherwise 0
   inputs: Orf9c (inhibits)
- NDUFAF7: level 1 if sa499 = 0; otherwise 0
   inputs: Nsp7 (inhibits)
- precursor protein N-terminus binding: level 1 if (csa92 = 1 or csa93 = 1 or csa94 = 1 or csa95 = 1) and sa691 = 0; otherwise 0
   inputs: TOM complex_complex (activates), TIM22 complex_complex (activates), ORF9b (inhibits), TIM23 complex_complex (activates), TIM9-TIM10 complex_complex (activates)
- H+_ion_mitochondrial matrix (sa377): level 1 if sa354 = 1 and sa376 = 1; otherwise 0
   inputs: superoxide_simple_molecule_mitochondrial matrix (sa354) (activates), Fe3+_ion_mitochondrial matrix (sa376) (activates)
   PMID 26071769
- Fe2+_ion_mitochondrial matrix (sa375): level 1 if sa354 = 1 and sa376 = 1; otherwise 0
   inputs: superoxide_simple_molecule_mitochondrial matrix (sa354) (activates), Fe3+_ion_mitochondrial matrix (sa376) (activates)
   PMID 26071769

This is [v104]__[r166]__[ETC]__[covid-uni-lu] model (SBML model, repository sybila/biodivine-boolean-models).

Organism: Homo sapiens